Set: ZIMMERLI_SAM_HOST/UNTREATED-8HPI_DN
Species: Arabidopsis thaliana
Database: PlantGSEA
Description: Downregulated genes for clones selected by SAM analysis-Host/Untreated-8 hpi (TableS3 PubmedID:15546348)
Collection: Literature

Genes (76):
emb2726, AT5G65950, NFS1, EMB3113, SR1, AGP1, AT5G62350, FED A, AT4G33960, AT5G48790, BG_PPAP, TUA4, FBP, GPX1, AT5G14970, AT2G36240, POM1, RPL9, AT2G37220, CRB, THIC, LYM2, LIL3:2, RPE, DELTA-TIP,
CaS, PRXQ, CA1, OEP16-1, TLP18.3, ATPD, PSBQ-2, AT1G49740, AT5G28750, PRMT11, PDCB4, AT1G61770, AT3G54500, HEMA1, AT4G29905, EGY2, GME, UMAMIT8, AT3G47650, AT3G51730, BCCP2, AUX1, PSAF, DRT112, HCEF1,
AT1G80380, AT5G19940, PDIL1-2, TIP2;2, SKU5, HEME2, HPR, PSBX, CYP83B1, AT2G25260, TCP8, AT1G67870, rpl23, HSFA1D, EXO, BIP1, RPS9, TUB5, PHS2, LSM1A, CAD9, GLDP2, LHCB2.2, AT5G21090, SEX4,
AT4G16630
